RPSA: pathway-derived functional interactions
Reactome functional interaction network. Organism: Homo sapiens.

RPSA acts on [activation] PRNP.
RPSA acts on [catalysis, same complex, shared input] EEF1A1, EIF2S1, EIF2S2, EIF2S3.
RPSA acts on and is acted on by [catalysis, same complex, shared input] FAU, RPL10, RPL10A, RPL11, RPL12, RPL13, RPL13A, RPL14, RPL15, RPL17, RPL18, RPL18A, RPL19, RPL21, RPL22, RPL23, RPL23A, RPL24, RPL26, RPL27, RPL27A, RPL28, RPL29, RPL3, RPL30, RPL31, RPL32, RPL34, RPL35, RPL35A, RPL36, RPL36A, RPL37, RPL37A, RPL38, RPL39, RPL4, RPL41, RPL5, RPL6, RPL7, RPL7A, RPL8, RPL9, RPLP0, RPLP1, RPLP2, RPS10, RPS11, RPS12, RPS13, RPS14, RPS15, RPS15A, RPS16, RPS17, RPS18, RPS19, RPS2, RPS20, RPS21, RPS23, RPS24, RPS25, RPS26, RPS27, RPS27A, RPS28, RPS29, RPS3, RPS3A, RPS4X, RPS4Y1, RPS5, RPS6, RPS7, RPS8, RPS9, UBA52.
RPSA is acted on by [activation, same complex, shared input] CSNK1D, CSNK1E.
RPSA is acted on by [activation, shared input] EIF5.
RPSA is acted on by [activation] BUD23, DNAJC3, GRSF1.
RPSA is acted on by [catalysis, same complex, shared input] NOB1, SECISBP2.
RPSA is acted on by [catalysis] SEC11A, SEC11C, SPCS1, SPCS2, SPCS3.
RPSA is functionally linked, without direction, to [same complex, shared input] CASC3, DDOST, EEFSEC, EIF1AX, EIF3A, EIF3B, EIF3C, EIF3D, EIF3E, EIF3F, EIF3G, EIF3H, EIF3I, EIF3J, EIF3K, EIF3L, EIF3M, EIF4A1, EIF4A2, EIF4A3, EIF4B, EIF4E, EIF4G1, EIF4H, EIF5B, ETF1, GSPT1, GSPT2, IMPACT, LAMA3, LAMA5, LAMC1, LAMC2, MAGOH, MAGOHB, NCBP1, NCBP2, PABPC1, PPP2CA, PPP2R1A, PPP2R2A, RBM8A, RNPS1, RPN1, RPN2, SEC61B, SEC61G, SMG1, SMG5, SMG6, SMG7, SMG8, SMG9, SRP14, SRP19, SRP54, SRP68, SRP72, SRP9, SRPRA, SRPRB, SSR1, SSR2, SSR3, SSR4, TRAM1, UPF1, UPF2, UPF3A, UPF3B.
RPSA is functionally linked, without direction, to [same complex] BYSL, EIF2AK4, GCN1, LTV1, PNO1, RIOK1, RIOK2, RPP14, RPP21, RPP25, RPP30, RPP38, RPP40, TSR1.
RPSA is functionally linked, without direction, to [shared input] DCP1A, EEF2, PNRC2, RIOK3.